A biosynthetic gene cluster
Organism: Streptomyces rimosus subsp. rimosus WC-3908 (NCBI taxon 132474)
Biosynthetic class: ribosomal, RiPP (RiPP type Lanthipeptide; precursor peptide brtA1, core CTTNTFSLSNALGNNGGWCTLTKECQPNCN; precursor peptide brtA2, core TGPLCVAASVAASAAFCPTTKCTSKC)
Locus: MT037000.1. Evidence linking the locus to the compound: Gene expression correlated with compound production
Annotation: completeness complete, quality questionable.

This is a 2-component lanthipeptide.

Genes, in cluster order
- brtA1 (QKV49893.1): BrtA1. predicted role: biosynthetic, additional; domains mature_ha
- brtA2 (QKV49894.1): BrtA2
- brtM1 (QKV49892.1): BrtM. predicted role: biosynthetic; domains DUF4135, LANC_like
- brtT (QKV49895.1): BrtT. predicted role: transport; domains Peptidase_C39
- brtM2 (QKV49896.1): BrtM. predicted role: biosynthetic; domains DUF4135, LANC_like
- brtJ (QKV49897.1): BrtJ. predicted role: biosynthetic, additional
- abc1 (QKV49898.1): ABC transporter. predicted role: transport
- abc2 (QKV49899.1): ABC transporter

References: PMID 32493223

This cluster makes birimositide (MIBiG BGC0002110).

Compounds
- birimositide: bioactivity: antibacterial; structure evidence: Mass spectrometry